Equation: 3-methyloxindole + NADP(+) = 3-methyleneoxindole + NADPH + H(+)
Participants:
- 3-methyloxindole: CHEBI:17397; formula C9H9NO, charge 0; SMILES CC1C(=O)Nc2ccccc21
- NADP(+) [NADP(3−)]: CHEBI:58349; formula C21H25N7O17P3, charge -3; SMILES NC(=O)c1ccc[n+]([C@@H]2O[C@H](COP(=O)([O-])OP(=O)([O-])OC[C@H]3O[C@@H](n4cnc5c(N)ncnc54)[C@H](OP(=O)([O-])[O-])[C@@H]3O)[C@@H](O)[C@H]2O)c1
- 3-methyleneoxindole: CHEBI:17920; formula C9H7NO, charge 0; SMILES C=C1C(=O)Nc2ccccc21
- NADPH [NADPH(4−)]: CHEBI:57783; formula C21H26N7O17P3, charge -4; SMILES NC(=O)C1=CN([C@@H]2O[C@H](COP(=O)([O-])OP(=O)([O-])OC[C@H]3O[C@@H](n4cnc5c(N)ncnc54)[C@H](OP(=O)([O-])[O-])[C@@H]3O)[C@@H](O)[C@H]2O)C=CC1
- H(+) [hydron]: CHEBI:15378; formula H, charge 1; SMILES [H+]
Reaction SMILES (left to right): CC1C(=O)NC2=CC=CC=C21.NC(=O)C1=CC=C[N+]([C@@H]2O[C@H](COP(=O)([O-])OP(=O)([O-])OC[C@H]3O[C@@H](N4C=NC5=C4N=CN=C5N)[C@H](OP(=O)([O-])[O-])[C@@H]3O)[C@@H](O)[C@H]2O)=C1>>C=C1C(=O)N/C2=C\C=C/C=C\12.NC(=O)C1=CN([C@@H]2O[C@H](COP(=O)([O-])OP(=O)([O-])OC[C@H]3O[C@@H](N4C=NC5=C4N=CN=C5N)[C@H](OP(=O)([O-])[O-])[C@@H]3O)[C@@H](O)[C@H]2O)C=CC1.[H+]
Status: approved, chemically balanced.

Literature: PMID:6021071

Enzyme classification: EC 1.3.1.17, 3-methyleneoxindole reductase
Gene Ontology function: GO:0047567 3-methyleneoxindole reductase activity
Cross-references: MetaCyc 3-METHYLENEOXINDOLE-REDUCTASE-RXN; KEGG R03930
Rhea entry RHEA:20257.
